Organism: Escherichia coli K-12
EC: 1.1.1.28

## Reactions catalysed
D-Lactic acid + 2 Hydrogen Ion + an ubiquinol  => Pyruvic acid + 2 Hydrogen Ion + ubiquinone
L-Lactic acid + Ubiquinone-6 => Pyruvic acid + Ubiquinol-6

## Function
Involved in flavin adenine dinucleotide binding. First component of the membrane-bound D-lactate oxidase, which is believed to play an important role in the energization of the active transport of a variety of sugars and amino acids.

Enzyme or complex: D-lactate dehydrogenase (dld, UniProt P06149)